2-hydroxyisobutanoyl-CoA mutase
EC 5.4.99.64
Class: Isomerases > Intramolecular transferases > Transferring other groups
Systematic name: 2-hydroxy-2-methylpropanoyl-CoA mutase
Also called: hcmAB (gene names)

Reaction
2-hydroxy-2-methylpropanoyl-CoA = (S)-3-hydroxybutanoyl-CoA

Reactions in KEGG
2-Hydroxyisobutanoyl-CoA <=> (S)-3-Hydroxybutanoyl-CoA (R11334)

Substrates
2-hydroxy-2-methylpropanoyl-CoA

Products
(S)-3-hydroxybutanoyl-CoA

Comment
The enzyme, characterized from the bacterium Aquincola tertiaricarbonis, uses radical chemistry to rearrange the positions of both a methyl group and a hydroxyl group. It consists of two subunits, the smaller one containing a cobalamin cofactor. It plays a central role in the degradation of assorted substrates containing a tert-butyl moiety.

Orthologs
2-hydroxyisobutanoyl-CoA mutase large subunit (hcmA, K20906)
2-hydroxyisobutanoyl-CoA mutase small subunit (hcmB, K20907)

History
EC 5.4.99.64 created 2016 as EC 5.3.3.20, transferred 2017 to EC 5.4.99.64

References
Yaneva N et al. Bacterial acyl-CoA mutase specifically catalyzes coenzyme B12-dependent isomerization of 2-hydroxyisobutyryl-CoA and (S)-3-hydroxybutyryl-CoA. J Biol Chem 287:15502-11 (2012) PMID:22433853
Kurteva-Yaneva N et al. Structural basis of the stereospecificity of bacterial B12-dependent 2-hydroxyisobutyryl-CoA mutase. J Biol Chem 290:9727-37 (2015) PMID:25720495
